# Amphenicol type antibacterial
KEGG drug group DG01576

Class
Antibacterial

Members
Chloramphenicol
D00104  Chloramphenicol (JP18/USP/INN)  <JP>
D01072  Chloramphenicol palmitate (JP18/USP)
D02185  Chloramphenicol sodium succinate (JP18/USP)  <JP/US>
D07674  Chloramphenicol stearate
D07675  Chloramphenicol succinate
D03461  Chloramphenicol pantothenate complex (USAN/INN)
Thiamphenicol
D01407  Thiamphenicol (JAN/USAN/INN)
D08582  Thiamphenicol glycinate acetylcysteinate
D08583  Thiamphenicol aminoacetate hydrochloride (JAN)
D07411  Azidamfenicol (INN/BAN/DCF)
D03452  Cetophenicol (USAN); Cetofenicol (INN)
D04194  Florfenicol (USAN/INN)
D05687  Racephenicol (USAN/INN)

Comment
ATC code: J01BA
